Organism: Saccharomyces cerevisiae S288C
EC: 4.6.1.16
Location: Nucleus. Endomembrane system; Peripheral membrane protein. Mitochondrion outer membrane; Peripheral membrane protein; Cytoplasmic side.
General function: Involved in nucleic acid binding
Specific function: Constitutes one of the two catalytic subunit of the tRNA-splicing endonuclease complex, a complex responsible for identification and cleavage of the splice sites in pre-tRNA. It cleaves pre-tRNA at the 5'- and 3'-splice sites to release the intron. The products are an intron and two tRNA half-molecules bearing 2',3' cyclic phosphate and 5'-OH termini. There are no conserved sequences at the splice sites, but the intron is invariably located at the same site in the gene, placing the splice sites an invariant distance from the constant structural features of the tRNA body. It probably carries the active site for 3'-splice site cleavage

Metabolites:
water

Gene Ontology:
Component: tRNA-intron endonuclease complex; macromolecular complex; protein complex
Function: catalytic activity; ribonuclease activity; tRNA-specific ribonuclease activity; tRNA-intron endonuclease activity; binding; hydrolase activity; hydrolase activity, acting on ester bonds; nucleic acid binding; nuclease activity
Process: RNA splicing, via endonucleolytic cleavage and ligation; tRNA splicing, via endonucleolytic cleavage and ligation; metabolic process; macromolecule metabolic process; tRNA-type intron splice site recognition and cleavage; cellular macromolecule metabolic process; RNA metabolic process; RNA processing; RNA splicing

References:
PMID 7941740, PMID 7731988, PMID 9200603, PMID 12925762

Protein: tRNA-splicing endonuclease subunit SEN34 (SEN34, YAR008W, UniProt P39707); also called Splicing endonuclease of 34 kDa, tRNA-intron endonuclease SEN34